Summary schematic of eye morphogenesis pathways
Epithelial Morphogenesis: The Mouse Eye as a Model System. Bharesh Chauhan, et al. Curr Top Dev Biol. 2015;111:375-399. PMC6014593, F2

Summary schematic of eye morphogenesis pathways. This schematic describes some of the pathways involved in morphogenesis of the mouse eye from E9.5, when the lens placode overlies the optic vesicle, to E10.5 when the lens pit has invaginated and the optic cup has become bilayered. The surface ectoderm, presumptive retina, and presumptive retina pigmented epithelium are color-coded in red, green, and gray, respectively. Within the red box, we summarize the action of three GTPases that have distinct actions on lens placode invagination. Cdc42 and IRSp53 are required for the generation of filopodia within the presumptive lens that connect to the presumptive retina and permit force transmission between the two epithelia. They are required for a full invagination of the lens pit and for subtle shaping of the optic cup. This is and example where lens pit invagination depends on extrinsic forces. The GTPases RhoA and Rac1 are required for the generation of intrinsic forces for lens pit invagination because they control cell length (Rac1 through an Arpc2/cortactin response) and apical constriction (RhoA through a Rho kinase (ROCK) phospho-myosin pathway). RhoA activity is likely controlled by the TRIO guanine nucleotide exchange factor and in turn, this is required for the apical localization of Shroom3, an actin and ROCK-binding protein required for apical constriction. At the transcriptional level, Shroom3 is positively regulated by Pax6. During lens pit invagination, the coordinated morphogenesis of the optic cup is in part stimulated by Wnt/Catnb pathway ligands that are produced by nonlens surface ectoderm. These ligands stimulate the production of cells within the developing retinal pigmented epithelium (RPE). The RPE thus expands against the relatively static retina and, with the principle of a bimetallic strip, induces curvature in the optic cup. The red arrows indicate the movements of morphogenesis for the each epithelial layer.

Possible Homo sapiens genes, matched automatically to the figure's text: TRIO, SHROOM3, RHOA, RAC1, CDC42, RPE
Possible Mus musculus genes, matched automatically to the figure's text: Trio, Shroom3, Rhoa, Rac1, Cdc42, Rpe
